Pathway figure: Emerging roles of the EBF family of transcription factors in tumor suppression
Paper: Emerging roles of the EBF family of transcription factors in tumor suppression. Daiqing Liao. Mol Cancer Res. ;7(12):1893-1901. PMC5545892, F4
Automatic matches of the figure's words to Homo sapiens gene names (unchecked): DAXX, MCL1, EBF3, MAPRE3, CDKN1A, TCEAL1, NSG1, H3P16, IFI27, PSMD9, ZNRD2, DCTN6, TMED7, H3P23, CCNG1, CCNG2

Caption: EBF3 regulates the expression of diverse genes involved in cell growth and proliferation. Specifically, ectopic expression of EBF3 activates the expression of p21 and p27 at early time points, which induce cell cycle arrest. At late time points following EBF3 expression, caspase-3 activation, PARP-1 (poly [ADP-ribose] polymerase 1) cleavage and apoptosis of tumor cells occur. Note that both p21 and p27 are downregulated at late time points. However, whether EBF3 directly mediates the repression of p21 and p27 gene is unclear. Nonetheless, enforced EBF3 expression also leads to marked downregulation of cyclins and CDKs as well as proteins involved in cell survival such as Daxx and Mcl-1 at earlier time points. Thus, EBF3 might directly repress these genes.
